arrb2b (ZFIN:ZDB-GENE-040426-1332)
GO-CAM causal activity model. Organism: Danio rerio.

Annotated activities:
- arrb2b acts causally upstream of or within muscle organ development [mutant phenotype: PMID 15618520]
- arrb2b acts causally upstream of or within regulation of receptor recycling [genetic interaction: PMID 22791893]
- arrb2b acts causally upstream of or within regulation of chemokine activity [genetic interaction: PMID 22791893]
- arrb2b acts causally upstream of or within regulation of smoothened signaling pathway [mutant phenotype: PMID 15618520]